# The Proteobacterial Outer Membrane Porin, NilB (NilB) Family (TC 1.B.92)

Transporter Classification Database family. Class 1: Channels/Pores; subclass 1.B: β-Barrel Porins. Superfamily: Outer Membrane Pore-forming Protein I (OMPP-I) Superfamily.

The Proteobacterial Outer Membrane Porin, NilB (NilB), Family The γ-proteobacterium Xenorhabdus nematophila is a mutualistic symbiont that colonizes the intestine of the nematode Steinernema carpocapsae. NilB (nematode intestine localization) is essential for X. nematophila colonization of nematodes and is predicted to encode an integral outer membrane beta-barrel protein. When expressed with two other factors encoded by nilA and nilC, it confers upon non-cognate Xenorhabdus spp. the ability to colonize S. carpocapsae nematodes. Bhasin et al. 2012 presented evidence that NilB is a surface-exposed outer membrane β-barrel protein whose expression is repressed by NilR when grown in nutrient rich medium. Bioinformatic analyses reveal that NilB is the only functionally characterized member of a family of proteins distinguished by N-terminal region tetratricopeptide repeats (TPR) and a conserved C-terminal domain of unknown function (DUF560). Members of this family occur in diverse bacteria, and are prevalent in the genomes of mucosal pathogens. Insertion and deletion mutational analyses support a beta-barrel structural model with an N-terminal globular domain, fourteen transmembrane strands, and seven extracellular surface loops. The globular domain and surface loop 6 play a role in nematode colonization. NilB is necessary at early stages of colonization (Bhasin et al. 2012).